Pathway: tetrahydrofolate interconversion
Organism: Carboxydothermus hydrogenoformans (strain ATCC BAA-161 / DSM 6008 / Z-2901)

Class: One-carbon metabolism

Member: Formate--tetrahydrofolate ligase, gene fhs (CHY_2385), UniProt Q3A9K2, EC 6.3.4.3
  (6S)-5,6,7,8-tetrahydrofolate + formate + ATP = (6R)-10-formyltetrahydrofolate + ADP + phosphate [RHEA:20221]
  Evidence for the pathway: by sequence model
Member: Bifunctional protein FolD, gene folD (CHY_1878), UniProt Q3AAY6, EC 1.5.1.5, 3.5.4.9
  (6R)-5,10-methylene-5,6,7,8-tetrahydrofolate + NADP(+) = (6R)-5,10-methenyltetrahydrofolate + NADPH [RHEA:22812]
  (6R)-5,10-methenyltetrahydrofolate + H2O = (6R)-10-formyltetrahydrofolate + H(+) [RHEA:23700]
  Evidence for the pathway: by sequence model
Member: Serine hydroxymethyltransferase, gene glyA (CHY_2557), UniProt Q3A934, EC 2.1.2.1
  (6R)-5,10-methylene-5,6,7,8-tetrahydrofolate + glycine + H2O = (6S)-5,6,7,8-tetrahydrofolate + L-serine [RHEA:15481]
  Cofactors: pyridoxal 5'-phosphate
  Location: Cytoplasm
  Function: Catalyzes the reversible interconversion of serine and glycine with tetrahydrofolate (THF) serving as the one-carbon carrier. This reaction serves as the major source of one-carbon groups required for the biosynthesis of purines, thymidylate, methionine, and other important biomolecules. Also exhibits THF-independent aldolase activity toward beta-hydroxyamino acids, producing glycine and aldehydes, via a retro-aldol mechanism.
  Evidence for the pathway: by sequence model
